Pathway figure: Triple jeopardy in ageing: COVID-19, co-morbidities and inflamm-ageing
Paper: Triple jeopardy in ageing: COVID-19, co-morbidities and inflamm-ageing. Irene Maeve Rea, et al. Ageing Res Rev. 2022 Jan;73:101494-101494. PMC8530779, F1

Caption: ACE pathway and role of ACE2 in the pathogenesis of COVID-19 and the inflammatory Response. The lung loses ACE2-mediated protection following endocytosis of the enzyme with SARS-CoV-2 virus, as it enters cells in the lung and other organs [A]. The angiotensin-converting enzyme ACE enzyme cleaves Angiotensin I (Ang 1), generating Angiotensin 11 (Ang 11), which acts though the angiotensin 11 receptor (AT1R), to increase vasoconstriction, increase blood pressure and promote inflammation [B]. In the counter-regulatory pathway, ACE2, hydrolyses Ang 11 into heptapeptide angiotensin Ang (1–7), that acts through the ACE2/Ang1–7/MAS/G receptor pathway to downgrade the constrictive proliferative effect of Ang 11, and induce vasodilation, and reduce inflammation and fibrosis [C]. The ACE2 gene influences the renin angiotensin system (RAS) function by modulating blood pressure, sodium and fluid balance and may thereby be important in COVID-19 patients with cardiovascular and renal disease. ACE2, Angiotensin converting enzyme 2; AT1R, Angiotensin 1 Receptor; ACEi, Angiotensin converting enzyme inhibitors; ARBs, Angiotensin converting enzyme receptor blockers; MAS/G receptor, Mas-related g protein-coupled receptor.
